Target: FKBP15
Organism: Homo sapiens
Identifier: Q5T1M5
Protein name: FK506-binding protein 15

Regulation collected from pathway and interaction resources:
- AR (Androgen receptor) regulates transcription of FKBP15 [HTRIdb; PMID 20610535]
- FOXP3 (Forkhead box protein P3) regulates transcription of FKBP15 [HTRIdb; PMID 20554955]
- Binding partners, no direction known: WASHC2C [HINT, Lit-BM-17; PMID 20923837, 22070227]

Intercellular roles and location: intracellular